the visual cycle I (vertebrates)

Source: MetaCyc pathway diagram

Identifier: PWY-6861

Processes:
1. all-trans-retinol + a cellular-retinol-binding protein => an all-trans retinol-[cellular-retinol-binding-protein]
   catalysed by: CRBP; cellular retinol-binding protein 2
2. an all-trans retinol-[cellular-retinol-binding-protein] + a phosphatidylcholine => a 2-acyl-sn-glycero-3-phosphocholine + a cellular-retinol-binding protein + an all-trans-retinyl ester
   catalysed by: lecithin retinol acyltransferase
3. H2O + an all-trans-retinyl ester => 11-cis-retinol + a fatty acid + H+
   catalysed by: retinoid/lutein isomerohydrolase
4. 11-cis-retinol + a retinal-binding protein => an 11-cis-retinol-[retinal-binding protein]
   catalysed by: RLBP1 [intracellular]
5. NAD+ + an 11-cis-retinol-[retinal-binding protein] => NADH + H+ + an 11-cis-retinal-[retinal-binding protein]
   catalysed by: UNQ9375/PRO34191; 11-cis retinol dehydrogenase
6. an 11-cis-retinal-[retinal-binding protein] => a retinal-binding protein + 11-cis-retinal
7. an interphotoreceptor retinoid-binding protein + 11-cis-retinal => an 11-cis-retinal-[interphotoreceptor retinoid-binding protein]
   catalysed by: IRBP [proteinaceous extracellular matrix]
8. an 11-cis-retinal-[interphotoreceptor retinoid-binding protein] + an apo-rhodopsin => an interphotoreceptor retinoid-binding protein + H2O + a rhodopsin + H+
9. a rhodopsin + hν => a metarhodopsin II
10. a metarhodopsin II + H+ + H2O => all-trans-retinal + an apo-rhodopsin
11. NADPH + all-trans-retinal + H+ => all-trans-retinol + NADP+
   catalysed by: retinol dehydrogenase 12; RDH-E2; prRDH [plasma membrane]; DD83.1 [membrane]; UNQ9375/PRO34191
12. all-trans-retinol + a plasma retinol-binding protein => an all-trans-retinol-(plasma-retinol-binding-protein)
   catalysed by: PRBP [extracellular region]
